# Delcosine
KEGG compound C08676

Properties
Formula: C24H39NO7
Exact mass: 453.2727
Mol weight: 453.57

Classification
Phytochemical compounds > Alkaloids > Alkaloids derived by amination reactions > Terpenoid alkaloids

Cross-references
CAS: 545-56-2
PubChem: 10869
ChEBI: 4381
KNApSAcK: C00001632
J-GLOBAL: J40.021A
